A human disease entry

Genes
(GIDID1) TTC7A (tetratricopeptide repeat domain 7A)
(GIDID2) PI4KA (phosphatidylinositol 4-kinase alpha)

Name of this disease: Gastrointestinal defects and immunodeficiency syndrome
KEGG disease H02331
Also called: Combined immunodeficiency with multiple intestinal atresia
Category: Congenital malformation

Gastrointestinal defects and immunodeficiency syndrome (GIDID) is a rare hereditary disease characterized by intestinal obstructions and profound immune defects. It has been suggested that TTC7A gene defects cause this disease.

Classification
Human diseases in ICD-11 classification > 20 Developmental anomalies > Structural developmental anomalies primarily affecting one body system > Structural developmental anomalies of the digestive tract > LB1Y  Other specified structural developmental anomalies of the digestive tract

Cross-references
ICD-11: LB1Y
OMIM: 243150 619708

References
Avitzur Y et al. Mutations in tetratricopeptide repeat domain 7A result in a severe form of very early onset inflammatory bowel disease. Gastroenterology 146:1028-39 (2014) doi:10.1053/j.gastro.2014.01.015
Chen R et al. Whole-exome sequencing identifies tetratricopeptide repeat domain 7A (TTC7A) mutations for combined immunodeficiency with intestinal atresias. J Allergy Clin Immunol 132:656-664.e17 (2013) PMID:23830146 [GIDID1]
Salter CG et al. Biallelic PI4KA variants cause neurological, intestinal and immunological disease. Brain 144:3597-3610 (2021) PMID:34415310 [GIDID2]
